Reaction: diphosphate + Pantoyltaurine + AMP = taurine + ATP + (R)-pantoate
Mass and charge balanced.

The same reaction in each source database:
- SABIO-RK: ATP + Taurine + (R)-Pantoate = Diphosphate + AMP + Pantoyltaurine

Names: pantoate--beta-alanine ligase (AMP-forming)
EC numbers: 6.3.2.1 (pantoate--beta-alanine ligase (AMP-forming))
Source identifiers: SABIO-RK 7766
MetaNetX MNXR133456
